MNXR194650: reaction in the MetaNetX namespace

Reaction: AH2 (MNXM1105763) + 4-farnesyl-3,5-dihydroxy-6-methylphthalide (MNXM1128684) + 2 O2 (MNXM735438) = (4E,8E)-10-(4,6-dihydroxy-7-methyl-3-oxo-1,3-dihydro-2-benzofuran-5-yl)-4,8-dimethyldeca-4,8-dienoate (MNXM1128686) + A (MNXM35) + acetone (MNXM398) + H2O (WATER)
Not balanced or not checked.

The same reaction in each source database:
- Rhea 66688: 4-farnesyl-3,5-dihydroxy-6-methylphthalide + AH2 + 2 O2 = (4E,8E)-10-(4,6-dihydroxy-7-methyl-3-oxo-1,3-dihydro-2-benzofuran-5-yl)-4,8-dimethyldeca-4,8-dienoate + acetone + A + H2O + H(+)
